Pathway figure: Identification of miR-499a-5p as a Potential Novel Biomarker for Risk Stratification in Endometrial Cancer
Paper: Identification of miR-499a-5p as a Potential Novel Biomarker for Risk Stratification in Endometrial Cancer. Gloria Ravegnini, et al. Front Oncol. 2021;11:757678. PMC8597024, F6
Possible Homo sapiens genes, matched automatically to the figure's text: CTNNB1, GSK3B, APC

Caption: Proposed mechanism of action of miR-499a-5p within the Wnt/β-catenin pathway. (A) The complex formed by AXIN, CK1α, GSK3β, and APC phosphorylates β-catenin, which subsequently undergoes the ubiquitin-proteasomal degradation. This prevents its nuclear translocation and pro-tumor gene transcription. (B) miR-499a-5p targets APC. High expression of miR-499a-5p promotes APC inhibition, thus preventing the AXIN/CK1α/GSK3β/APC complex formation. Without complex, β-catenin is not degraded, and it can translocate in the nucleus where it promotes gene transcription.
